Organism: Thermotoga neapolitana DSM 4359
Source: RegPrecise 3
Regulator type: Transcription factor
Regulation mode: repressor
Size: 7 genes in 4 operons
Method: comparative genomics reconstruction; positions are relative to the first gene's start codon

Regulated operons:
Operon nrdG-nrdD
  Sites: CAACAATTTATTGAGA at -84 (score 4.5); CCACAACATATTGTGG at -54 (score 5.1)
  nrdG (CTN_0313): Anaerobic ribonucleoside-triphosphate reductase-activating protein
  nrdD (CTN_0312): Anaerobic ribonucleoside-triphosphate reductase (EC 1.17.4.2)
Operon TM0152
  Sites: CTACTTCATGTTGTGT at -141 (score 4.2); ATACCATAAGTAGTGT at -110 (score 4.5)
  TM0152 (CTN_0535): Conserved hypothetical protein
Operon metE
  Sites: ACACAACATGTGGTAT at -55 (score 4.8); ATACAACAAATGGAGG at -25 (score 4.3)
  metE (CTN_1290): 5-methyltetrahydropteroyltriglutamate-homocysteine methyltransferase (EC 2.1.1.14)
Operon nrdJ-TM0119-TM0120
  Sites: CCACCACATGTTGAAT at -37 (score 4.4); AcACAATATgTTGTta at -7 (score 5)
  nrdJ (CTN_0571): B12-dependent ribonucleotide reductase (EC 1.17.4.1)
  TM0119 (CTN_0570): Predicted acetamidase/formamidase
  TM0120 (CTN_0569): Predicted oxidoreductase

Regulon: NrdR regulon
Biological process: Deoxyribonucleotide biosynthesis
Effector: Deoxyribonucleotides
Regulator family: NrdR
Regulator locus tag: CTN_0895
Regulog: NrdR - Thermotogales
